Putative N-acetylglucosamine-6-phosphate deacetylase (AMDHD2, UniProt Q9Y303)

Organism: Homo sapiens
EC: 3.5.1.25

Function
Hydrolyzes the N-glycolyl group from N-glycolylglucosamine 6-phosphate (GlcNGc-6-P) in the N-glycolylneuraminic acid (Neu5Gc) degradation pathway. Although human is not able to catalyze formation of Neu5Gc due to the inactive CMAHP enzyme, Neu5Gc is present in food and must be degraded.

Reactions catalysed
N-Acetyl-D-Glucosamine 6-Phosphate + Water => Glucosamine 6-phosphate + Acetic acid